ubiquinol-10 biosynthesis (early decarboxylation)

Organisms with evidence: Cereibacter sphaeroides, Homo sapiens
Source: MetaCyc
The source copy stores no step order; order and directions below are inferred from shared metabolites.

Steps:
1. all-trans-decaprenyl diphosphate + 4-hydroxybenzoate => 3-decaprenyl-4-hydroxybenzoate + diphosphate (EC 2.5.1.39; RXN-9230)
   enzyme: 4-hydroxybenzoate decaprenyltransferase [Cereibacter sphaeroides], encoded by ubiA (Q3IZ43)
   enzyme: 4-hydroxybenzoate decaprenyltransferase [Homo sapiens], encoded by COQ2 (Q96H96), UBIAD1 (Q9Y5Z9)
   enzyme: 4-hydroxybenzoate decaprenyltransferase [Homo sapiens], encoded by COQ2 (O95331); located in membrane
2. H+ + 3-decaprenyl-4-hydroxybenzoate => 2-decaprenylphenol + CO2 (EC 4.1.1.98; RXN-9231)
   enzyme: 3-decaprenyl-4-hydroxybenzoate decarboxylase [Cereibacter sphaeroides], encoded by ubiD (Q3J0P5)
3. 2-decaprenylphenol + oxygen + NADPH + H+ => 3-(all-trans-decaprenyl)benzene-1,2-diol + H2O + NADP+ (EC 1.14.13.240; RXN-9232)
   enzyme: 2-decaprenylphenol 6-hydroxylase [Cereibacter sphaeroides], encoded by ubiL1 (Q3J6F1)
4. S-adenosyl-L-methionine + 3-(all-trans-decaprenyl)benzene-1,2-diol => H+ + 6-(all-trans-decaprenyl)-2-methoxy-phenol + S-adenosyl-L-homocysteine (EC 2.1.1.222; RXN-9233)
   enzyme: 2-decaprenyl-6-hydroxyphenol methylase [Cereibacter sphaeroides], encoded by ubiG (RHOS4_27910)
5. 6-(all-trans-decaprenyl)-2-methoxy-phenol + oxygen + NADPH + H+ => all trans-decaprenyl-2-methoxy-6-1,4-benzoquinol + H2O + NADP+ (EC 1.14.13.M56; RXN-9234)
   enzyme: 2-methoxy-6-(all-trans-decaprenyl)phenol 4-hydroxylase [Cereibacter sphaeroides], encoded by ubiL1 (Q3J6F1)
6. S-adenosyl-L-methionine + all trans-decaprenyl-2-methoxy-6-1,4-benzoquinol => H+ + 6-methoxy-3-methyl-2-all-trans-decaprenyl-1,4-benzoquinol + S-adenosyl-L-homocysteine (EC 2.1.1.201; RXN-9235)
   enzyme: 6-decaprenyl-2-methoxy-1,4-benzoquinol methylase [Cereibacter sphaeroides], encoded by ubiE (RHOS4_29510)
   enzyme: ubiquinone biosynthesis methyltransferase [Homo sapiens], encoded by COQ5 (Q5HYK3)
7. 6-methoxy-3-methyl-2-all-trans-decaprenyl-1,4-benzoquinol + oxygen + a reduced unknown electron carrier => 3-demethylubiquinol-10 + H2O + an oxidized unknown electron carrier (EC 1.14.99.60; RXN-9236)
   enzyme: 5-demethoxyubiquinol hydroxylase [Homo sapiens], encoded by COQ7 (Q99807)
   enzyme: 5-demethoxyubiquinol-10 5-hydroxylase [Cereibacter sphaeroides], encoded by ubiL2 (Q3J5B6)
   enzyme: 5-demethoxyubiquinol-10 5-hydroxylase [Homo sapiens], encoded by COQ7 (Q9BTT7); located in mitochondrion
8. S-adenosyl-L-methionine + 3-demethylubiquinol-10 => H+ + ubiquinol-10 + S-adenosyl-L-homocysteine (EC 2.1.1.64; RXN-9237)
   enzyme: 3-demethylubiquinone-10 3-O-methyltransferase [Homo sapiens], encoded by COQ3 (UG0215E05); located in mitochondrial inner membrane, mitochondrion
   enzyme: 3-demethylubiquinol-10 3-O-methyltransferase [Cereibacter sphaeroides], encoded by ubiG (RHOS4_27910)

Genes (11): ubiA, COQ2, UBIAD1, ubiD, ubiL1, ubiG, ubiE, COQ5, COQ7, ubiL2, COQ3

Identifier: PWY-5857
Synonyms: Q10 biosynthesis; ubiquinone-10 biosynthesis (prokaryotic); ubiquinol-10 biosynthesis (prokaryotic)
Pathway class: Ubiquinol Biosynthesis
Expected taxonomic range: Pseudomonadota
Key reactions: 5-demethoxyubiquinol-10 5-hydroxylase; 2-decaprenyl-6-hydroxyphenol methylase
